Automatic matches of the figure's words to Homo sapiens gene names (unchecked): MAVS, IRF3, IRF7

Caption: Viral infection introduces foreign RNA molecules into cells (top left), where they are detected by various sensors. A sensor called RIG-I binds to RNA molecules that contain an exposed 5′-triphosphate and terminal dsRNA structure, while MDA5 binds to long dsRNA molecules (). The complexes formed by the RNA molecules and the sensors then activate MAVS (mitochondrial antiviral signalling) proteins that are found on the surface of mitochondria. This occurs in the presence of polyubiquitin, which serves to bridge and stabilise the complexes (). Binding between the complexes and the MAVS proteins occurs at regions on each named CARDs (caspase activation and recruitment domains). In the figure, the RIG-I and MDA5 CARDs are shown as stars, and the MAVS CARDs by the red, blue and green circles. This binding organises the MAVS proteins into filaments to form a signalling platform that activates transcription factors (IRF3 and IRF7), which go on to stimulate the transcription of antiviral type I interferon (IFN-I) genes. Xu et al. report that each MAVS filament contains three intertwined helical strands (shown in red, blue and green). The structure is maintained by interactions between the MAVS CARDs: each CARD in a filament interacts with two other CARDs in the same strand and two CARDs in neighbouring strands. Interactions between strands are hydrophobic (cyan dashed lines), and interactions within a strand are electrostatic (yellow dashed lines).
Paper: Three-stranded antiviral attack. Jenish R Patel, et al. eLife. 2014;3:e02369. PMC3941025, Figure 1
Pathway figure: MAVS filaments and activation of the IFN-I pathway
